Candidate Homo sapiens genes, from OCR of the figure and alias matching: ATR, CDKN1A, CDK4, CDK6, CCND1, WEE1, MYT1, CDC25C, CDK1, APC, ATM, SIRT1, FOXO3, CDK2, PCNA, CDC25A

Caption: This figure illustrates the regulatory roles of ROS in modulating cell cycle phases (G0, G1, S, G2, and M) and their complex interplay with p53 and CDKs. Distinct cell cycle phases are demarcated by color-coded boxes, with detailed annotations highlighting ROS-mediated activation of specific signaling pathways and molecules (e.g., p53, CDKs, CKIs) to influence cell cycle progression or arrest. Examples include: G0 phase: ROS induces G0 arrest via activation of NRF2 and ATR/Chk1 signaling pathways. G1 phase: ROS triggers G1 arrest through PI3K/AKT and p53-dependent mechanisms. S phase: ROS promotes S phase arrest via ATM and p53-mediated pathways. G2 phase: ROS causes G2 arrest by activating WEE1/Myt1 and p53-related signaling. The schematic underscores ROS as a dual-functional modulator that orchestrates phase-specific cell cycle checkpoints through interactions with DNA damage sensors (e.g., ATM/ATR) and CDK inhibitors
Paper: Immunometabolism and oxidative stress: roles and therapeutic strategies in cancer and aging. Nan-jie Zhou, et al. NPJ Aging. 2025 Dec;11(1). PMC12217376, F3
Pathway figure: ROS-mediated regulation of cell cycle progression and associated molecular mechanisms
